Reaction: hydrogen sulfide (MNXM1366460) + an organic disulfide (MNXM729959) + [Sulfatase]-3-oxo-L-alanine (MNXM743692) + H2O (WATER) = 2 a thiol (MNXM54) + O2 (MNXM735438) + [Sulfatase]-L-cysteine (MNXM743691)
Not balanced or not checked.
Compounds:
- hydrogen sulfide (MNXM1366460; chebi:29919), HS, charge -1, SMILES [H][S-]
- an organic disulfide (MNXM729959; chebi:35489), S2*2, charge 0, SMILES [*]SS[*]
- [Sulfatase]-3-oxo-L-alanine (MNXM743692; keggC:C21741), C3H4N2O2*2, charge 0, SMILES [*]NC(=O)[C@H](C=O)N[*]
- H2O (WATER; mnx:WATER), H2O, charge 0, SMILES [H]O[H]
- a thiol (MNXM54; chebi:29256), H4S*, charge 0, SMILES [H]S[*]([H])([H])[H]
- O2 (MNXM735438; chebi:15379), O2, charge 0, SMILES O=O
- [Sulfatase]-L-cysteine (MNXM743691; keggC:C21740), C3H6N2OS*2, charge 0, SMILES [*]NC(=O)[C@H](CS)N[*]

The same reaction in each source database:
- KEGG: [Sulfatase]-L-cysteine + Oxygen + 2 Thiol <=> [Sulfatase]-3-oxo-L-alanine + Hydrogen sulfide + Oxidized thiol-containing reductant + H2O

Names: [sulfatase]-L-cysteine:oxygen oxidoreductase (3-oxo-L-alanine-forming); formylglycine-generating enzyme
EC numbers: 1.8.3.7 (formylglycine-generating enzyme)
Source identifiers: KEGG R11878
MetaNetX MNXR163517
